Organism: Homo sapiens

Complexes listed under this subunit:
- [this subunit] x4, COQ7 x4 [PDB; PDB:7sss, PDB:7ssp]
- [this subunit] x2 [PDB; PDB:4rhp, PDB:6awl, PDB:6dew]

Subunit: COQ9